ARF/p53 pathway
Identification of novel dysregulated key genes in Breast cancer through high throughput ChIP-Seq data analysis. Utkarsh Raj, et al. Sci Rep. 2017;7:3229. PMC5468232, F12

The ARF/p53 pathway. ZBTB7A (highlighted in red) is a part of the oncogenic activators responsible for triggering the ARF pathway, .

Possible Homo sapiens genes, matched automatically to the figure's text: ATM, ATR, MYC, CASP3, MDM2, PERP, PTEN, TSC2, COP1
